ATE1 (arginyltransferase 1)
Signalling relations curated in SPIKE. Organism: Homo sapiens.

Upstream: ATR regulates (effect not stated) ATE1 by phosphorylation. Stokes et al (Comb Lab) [Stokes 2007, PMID 18077418]
Upstream: ATM regulates (effect not stated) ATE1 by phosphorylation [Matsuoka 2007, PMID 17525332]
Interacts with: VHL (Y2H) [PMID 17145710]